Il1rap-Il1rl1-Kit-Myd88 complex
Organism: Mus musculus
Source: CORUM 5.0

Subunits:
Il1rap
Il1rl1
Kit
Myd88